Gsx2 (MGI:MGI:95843)
GO-CAM causal activity model. Organism: Mus musculus.

Annotated activities:
- Gsx2 has DNA binding [direct assay: PMID 7619729]
- Gsx2 acts causally upstream of or within regulation of cell migration (occurs in telencephalon) [mutant phenotype: PMID 18701439]
- Gsx2 acts causally upstream of or within forebrain morphogenesis [mutant phenotype: PMID 9398437]
- Gsx2 acts causally upstream of or within brain development (results in development of telencephalon) [genetic interaction: PMID 12930780]
- Gsx2 acts causally upstream of or within pattern specification process (occurs in neural tube lateral wall) [mutant phenotype: PMID 15930101]
- Gsx2 acts causally upstream of or within pattern specification process (occurs in telencephalon) [genetic interaction: PMID 12930780]
- Gsx2 acts causally upstream of or within pattern specification process [mutant phenotype: PMID 11731457]
- Gsx2 acts causally upstream of or within forebrain dorsal/ventral pattern formation (occurs in telencephalon) [mutant phenotype: PMID 11060228]
- Gsx2 acts causally upstream of or within neuron fate commitment (results in commitment to inhibitory interneuron) [genetic interaction: PMID 16715081]
- Gsx2 acts causally upstream of or within subpallium neuron fate commitment (occurs in telencephalon; results in commitment to CNS neuron (sensu Vertebrata)) [mutant phenotype: PMID 11124115]
- Gsx2 acts causally upstream of or within central nervous system development (results in development of telencephalon) [mutant phenotype: PMID 12724834]
- Gsx2 acts causally upstream of or within olfactory bulb interneuron differentiation (occurs in olfactory lobe; results in acquisition of features of GABAergic neuron) [mutant phenotype: PMID 11060228]
- Gsx2 acts causally upstream of or within regulation of respiratory gaseous exchange by nervous system process [mutant phenotype: PMID 9398437]
- Gsx2 acts causally upstream of or within positive regulation of Notch signaling pathway [mutant phenotype: PMID 23042297]
- Gsx2 acts causally upstream of or within hindbrain morphogenesis [mutant phenotype: PMID 9398437]
- Gsx2 acts causally upstream of or within telencephalon regionalization [mutant phenotype: PMID 18701439]
- Gsx2 acts causally upstream of or within central nervous system development [mutant phenotype: PMID 11731457]
- Gsx2 acts causally upstream of or within neuron fate specification (occurs in neural tube lateral wall; results in specification of interneuron) [mutant phenotype: PMID 15930101]
- Gsx2 acts causally upstream of or within subpallium development (results in development of corpus striatum) [genetic interaction: PMID 23042297]
- Gsx2 acts causally upstream of or within positive regulation of oligodendrocyte differentiation (occurs in corpus striatum) [mutant phenotype: PMID 23042297]
- Gsx2 acts causally upstream of or within spinal cord association neuron differentiation (occurs in spinal cord; results in acquisition of features of inhibitory interneuron) [genetic interaction: PMID 16715081]